Candidate Homo sapiens genes, from OCR of the figure and alias matching: INPP5E, MSX2, TPSAB1, TPSB2, KLHL27, HMGA1, DHRS3, NPTN

Caption: Schematic overview of the metabolic pathway leading to the biosynthesis of thymol and carvacrol. The pathway begins with glucose, which is metabolized through several intermediate steps to produce acetyl-CoA. Acetyl-CoA is then converted to acetoacetyl-CoA, HMG-CoA, and MVA, followed by phosphorylation and isoprenoid intermediates such as IPP and DMAPP. Next, this branch of the pathway uses GPP as a substrate to form γ-terpinene, which undergoes further transformations through dienol and allylic ketone intermediates to yield thymol and carvacrol. HMG-CoA, ​​3-Hydroxy-3-methylglutaryl coenzyme A​; MVA, Mevalonate; MVAP, 5-phosphomevalonate; MVAPP, 5-diphosphomevalonate; IPP, Isopentenyl pyrophosphate; DMAPP, Dimethylallyl pyrophosphate; GPP, Geranyl diphosphate; FPP, Farnesyl diphosphate; ERG10, Acetyl-CoA thiolase; ERG13, HMG-CoA synthase; ERG12, Mevalonate kinase; ERG8, Phosphomevalonate kinase; ERG19, Mevalonate diphosphate decarboxylase; ERG20, Farnesyl diphosphate synthase; IDI, Isopentenyl diphosphate isomerase; TPS2, γ-terpinene synthase; CYP71D507, cytochrome P450 monooxygenases (P450s) from the CYP71D subfamily; SDR1, short-chain dehydrogenases/reductases
Paper: Engineering the oleaginous yeast Yarrowia lipolytica for co-production of phenolic monoterpenes thymol and carvacrol. Junkai Zhu, et al. Microb Cell Fact. 2025;24(NA). PMC12482179, F1
Pathway figure: The metabolic pathway leading to the biosynthesis of thymol and carvacrol
